L 709049
Rattus norvegicus, Comparative Toxicogenomics Database, MeSH C096429

Interactions in context:
- L 709049 analog inhibits the reaction [Glucose results in increased expression of CASP1 protein] (PMID 23647015)
- L 709049 analog inhibits the reaction [Glucose results in increased expression of SREBF1 protein] (PMID 23647015)
- L 709049 analog inhibits the reaction [Glucose results in increased expression of SREBF2 protein] (PMID 23647015)

Effects on cell and tissue processes:
- [L 709049 results in decreased activity of CASP1 protein] which results in decreased apoptotic process, in Motor Neurons, Cells, Cultured (PMID 9570801)
- L 709049 inhibits the reaction [Diclofenac results in increased positive regulation of apoptotic DNA fragmentation], in Gastric Mucosa, Cell Line (PMID 9851595)
